# 5'-phosphoribosylformylglycinamide:L-glutamine amido-ligase (ADP-forming)
KEGG reaction R04463

Equation:
ATP + 5'-Phosphoribosyl-N-formylglycinamide + L-Glutamine + H2O <=> ADP + Orthophosphate + 2-(Formamido)-N1-(5'-phosphoribosyl)acetamidine + L-Glutamate

Compounds:
  H2O (C00001, H2O)
  ATP (C00002, C10H16N5O13P3)
  ADP (C00008, C10H15N5O10P2)
  Orthophosphate (C00009, H3PO4)
  L-Glutamate (C00025, C5H9NO4)
  L-Glutamine (C00064, C5H10N2O3)
  5'-Phosphoribosyl-N-formylglycinamide (C04376, C8H15N2O9P)
  2-(Formamido)-N1-(5'-phosphoribosyl)acetamidine (C04640, C8H16N3O8P)

Substrate-product pairs:
  ATP / ADP (RC00002)
  L-Glutamate / L-Glutamine (RC00010)
  5'-Phosphoribosyl-N-formylglycinamide / 2-(Formamido)-N1-(5'-phosphoribosyl)acetamidine (RC01160)

Pathways:
  Purine metabolism (map00230)
  Metabolic pathways (map01100)
  Biosynthesis of secondary metabolites (map01110)

Modules:
  De novo purine biosynthesis, PRPP + glutamine => IMP (M00048)

Enzymes:
  phosphoribosylformylglycinamidine synthase (EC 6.3.5.3)

Orthologs:
  phosphoribosylformylglycinamidine synthase (PFAS, purL, K01952): human PFAS; budding yeast ADE6; Arabidopsis PUR4; E. coli purL
  phosphoribosylformylglycinamidine synthase subunit PurS (purS, K23264)
  phosphoribosylformylglycinamidine synthase subunit PurQ / glutaminase (purQ, K23265)
  phosphoribosylformylglycinamidine synthase subunit PurL (purL, K23269)
  phosphoribosylformylglycinamidine synthase subunit PurSL (purSL, K23270)

Cross-references:
  RHEA: 17132
